Pathway: chorismate biosynthesis
Organism: Corynebacterium aurimucosum (strain ATCC 700975 / DSM 44827 / CIP 107346 / CN-1) (Corynebacterium nigricans)

Class: Metabolic intermediate biosynthesis

Sub-pathway: chorismate from D-erythrose 4-phosphate and phosphoenolpyruvate
Step 7 of 7: Chorismate synthase, gene aroC (cauri_1388), UniProt C3PGM7, EC 4.2.3.5
  5-O-(1-carboxyvinyl)-3-phosphoshikimate = chorismate + phosphate [RHEA:21020]
  Cofactors: FMNH2
  Function: Catalyzes the anti-1,4-elimination of the C-3 phosphate and the C-6 proR hydrogen from 5-enolpyruvylshikimate-3-phosphate (EPSP) to yield chorismate, which is the branch point compound that serves as the starting substrate for the three terminal pathways of aromatic amino acid biosynthesis. This reaction introduces a second double bond into the aromatic ring system.
  Evidence for the pathway: by sequence model
